Organism: Homo sapiens
Category: Metabolite Pathway / Drug Action

## Summary
Dimethylthiambutene (also known as Ohton or Aminobutene) is an opioid analgesic and substrate for mu-type opioid receptor which can be used for relieving pain. Dimethylthiambutene can act on mu-opiod receptor on neurons located at central nervous system. Binding of dimethylthiambutene on mu-type opioid receptor can activate associated G(i) proteins, which inhibits adenylate cyclase and reduce intracellular cAMP level. G(i) protein can also open potassium channels and close calcium channels to result in hyperpolarize on neuron. Binding of dimethylthiambutene on mu-type opioid receptor will eventually relieving the pain by reducing nerve conduction and neurotransmitter release.

## Proteins
Sodium/potassium-transporting ATPase subunit alpha-3 (ATP1A3, P13637); Alpha-1A adrenergic receptor (ADRA1A, P35348); Glutamate [NMDA] receptor subunit 3A (GRIN3A, Q8TCU5); Sodium channel subunit beta-1 (SCN1B, Q07699); ATPase, (Na+)/K+ transporting, beta 4 polypeptide (B7ZKV8); Beta-endorphin (POMC, P01203); Sodium channel protein type 10 subunit alpha (SCN10A, Q9Y5Y9); Sodium/potassium-transporting ATPase subunit gamma (FXYD2, P54710); Sodium/potassium-transporting ATPase subunit beta-3 (ATP1B3, P54709); Sodium-dependent noradrenaline transporter (SLC6A2, P23975); Neuroendocrine convertase 2 (PCSK2, P16519); Neuronal acetylcholine receptor subunit alpha-4 (CHRNA4, P43681); Pro-opiomelanocortin (POMC, P01189); D(1A) dopamine receptor (DRD1, P21728); Neuronal acetylcholine receptor subunit beta-2 (CHRNB2, P17787); Sodium-dependent serotonin transporter (SLC6A4, P31645); Sodium/potassium-transporting ATPase subunit beta-1 (ATP1B1, P05026); Sodium/potassium-transporting ATPase subunit beta-2 (ATP1B2, P14415); Sodium/potassium-transporting ATPase subunit alpha-4 (ATP1A4, Q13733); Sodium/potassium-transporting ATPase subunit alpha-1 (ATP1A1, P05023); Voltage-dependent calcium channel subunit alpha-2/delta-2 (CACNA2D2, Q9NY47); Sodium-dependent dopamine transporter (SLC6A3, Q01959); Voltage-dependent P/Q-type calcium channel subunit alpha-1A (CACNA1A, O00555); Mu-type opioid receptor (OPRM1, P35372); Glutamate [NMDA] receptor subunit zeta-1 (GRIN1, Q05586); 5-hydroxytryptamine receptor 1A (HTR1A, P08908); Voltage-dependent L-type calcium channel subunit beta-1 (CACNB1, Q02641); Kv channel-interacting protein 2 (KCNIP2, Q9NS61); Glutamate [NMDA] receptor subunit epsilon-1 (GRIN2A, Q12879); Potassium voltage-gated channel subfamily D member 2 (KCND2, Q9NZV8); Sodium/potassium-transporting ATPase subunit alpha-2 (ATP1A2, P50993)

## Metabolites
Adenosine diphosphate; Adenosine triphosphate; Calcium; Dimethylthiambutene; Dopamine; Norepinephrine; Phosphate; Potassium; Serotonin; Sodium; Water

## Reactions and transport
1. Transport: Potassium [Cytoplasm] => Potassium [Extracellular Space]; transporter: Nicotinic Acetylcholine Receptor (CHRNB2, CHRNA4), Voltage Gated Potassium Channel (KCND2, KCNIP2)
2. Transport: Sodium [Extracellular Space] => Sodium [Cytoplasm]; transporter: Sodium channel (SCN10A, SCN1B), Nicotinic Acetylcholine Receptor (CHRNB2, CHRNA4)
3. Transport: Calcium [Extracellular Space] => Calcium [Cytoplasm]; transporter: L type Calcium channel (CACNA2D2, CACNB1, CACNA1A), Nicotinic Acetylcholine Receptor (CHRNB2, CHRNA4), Glutamate receptor ionotropic (GRIN3A, GRIN2A, GRIN1)
4. Transport: Norepinephrine => Norepinephrine [Extracellular Space]
5. Transport: Sodium [Extracellular Space] + Norepinephrine [Extracellular Space] => Norepinephrine + Sodium; transporter: Sodium-dependent noradrenaline transporter (SLC6A2)
6. Transport: Serotonin => Serotonin [Extracellular Space]
7. Transport: Sodium [Extracellular Space] + Serotonin [Extracellular Space] => Serotonin + Sodium; transporter: Sodium-dependent serotonin transporter (SLC6A4)
8. Transport: Sodium [Extracellular Space] + Dopamine [Extracellular Space] => Dopamine + Sodium; transporter: Sodium-dependent dopamine transporter (SLC6A3)
9. Transport: Dopamine => Dopamine [Extracellular Space]
10. Adenosine triphosphate [Neuron, Cytoplasm] + Water [Neuron, Cytoplasm] + 3 Sodium [Neuron, Cytoplasm] + 2 Potassium [Neuron, Extracellular Space] => Adenosine diphosphate [Neuron, Cytoplasm] + Phosphate [Neuron, Cytoplasm] + 3 Sodium [Neuron, Extracellular Space] + 2 Potassium [Neuron, Cytoplasm]; enzyme: Sodium/potassium ATPase (ATP1A3, ATP1A2, FXYD2, ATP1B3, ATP1A4, ATP1B2, ATP1B1, ATP1A1) in Cell Membrane; EC 3.6.3.9
11. Pro-opiomelanocortin (POMC) => Beta-endorphin (POMC); enzyme: Neuroendocrine convertase 2 (PCSK2); EC 3.4.21.94
12. Transport: Beta-endorphin (POMC) => Beta-endorphin (POMC) [Extracellular Space]

## Regulation
Activation (+): Norepinephrine activation of Alpha-1A adrenergic receptor; Alpha-1A adrenergic receptor (ADRA1A) [Cell Membrane]; Norepinephrine [Extracellular Space]
Activation (+): Dopamine activation of dopamine receptor; Dopamine [Extracellular Space]; D(1A) dopamine receptor (DRD1) [Cell Membrane]
Activation (+): Beta-Endorphin activation of Mu-Type Receptor; Beta-endorphin (POMC) [Extracellular Space]; Mu-type opioid receptor (OPRM1) [Cell Membrane]
Activation (+): Serotonin activate of 5-hydroxytryptamine receptor 1A; 5-hydroxytryptamine receptor 1A (HTR1A) [Cell Membrane]; Serotonin [Extracellular Space]
Activation (+): Dimethylthiambutene activation of Mu-type opioid receptor; Mu-type opioid receptor (OPRM1); Dimethylthiambutene

## Linked pathways
Dimethylthiambutene activation of Mu-type opioid receptor; Beta-Endorphin activation of Mu-Type Receptor; Serotonin activate of 5-hydroxytryptamine receptor 1A; Norepinephrine activation of Alpha-1A adrenergic receptor; Dopamine activation of dopamine receptor

## References
PMID 2841104, PMID 7905839, PMID 7957926, PMID 7891175, PMID 11176968, PMID 10049321, PMID 8898206, PMID 1385409, PMID 1309651, PMID 7916667, PMID 9880589, PMID 10766861, PMID 10762351, PMID 9839820, PMID 16641997, PMID 21248752, PMID 7851891

Pathway: Dimethylthiambutene Action Pathway (SMP0000680, PW000657)